# pyruvate ferredoxin oxidoreductase alpha subunit
KEGG ortholog K00169
Symbol: porA
EC: 1.2.7.1

[Reactions catalysed]
- 2 Reduced ferredoxin + Acetyl-CoA + CO2 + 2 H+ <=> 2 Oxidized ferredoxin + Pyruvate + CoA (R01196)
- 2 Oxidized ferredoxin + 2-Oxobutanoate + CoA <=> 2 Reduced ferredoxin + Propanoyl-CoA + CO2 + 2 H+ (R01199)
- 2,4-Diamino-6-nitrotoluene <=> 2,4-Diamino-6-hydroxylaminotoluene (R08034)

[Pathways]
- Glycolysis / Gluconeogenesis (map00010)
- Citrate cycle (TCA cycle) (map00020)
- Pyruvate metabolism (map00620)
- Nitrotoluene degradation (map00633)
- Propanoate metabolism (map00640)
- Butanoate metabolism (map00650)
- Methane metabolism (map00680)
- Carbon fixation pathways in prokaryotes (map00720)
- Metabolic pathways (map01100)
- Biosynthesis of secondary metabolites (map01110)
- Microbial metabolism in diverse environments (map01120)
- Carbon metabolism (map01200)
- 2-Oxocarboxylic acid metabolism (map01210)

[Modules]
- Reductive citrate cycle (Arnon-Buchanan cycle) (M00173)
- Pyruvate oxidation, pyruvate => acetyl-CoA (M00307)
- Dicarboxylate-hydroxybutyrate cycle (M00374)
- Incomplete reductive citrate cycle, acetyl-CoA => oxoglutarate (M00620)

[Functional classification]
- Enzymes > 1. Oxidoreductases > 1.2  Acting on the aldehyde or oxo group of donors > 1.2.7  With an iron-sulfur protein as acceptor > 1.2.7.1  pyruvate synthase (ferredoxin)
- Enzymes of 2-oxocarboxylic acid metabolism [br01601.html] > 2-Oxoacid oxidizing enzymes

[Cross-references]
- COG: COG0674
- GO: 0019164

[References]
- Tersteegen A et al. Structures and functions of four anabolic 2-oxoacid oxidoreductases in Methanobacterium thermoautotrophicum. Eur J Biochem 244:862-8 (1997) PMID:9108258
- Plaga W et al. Improved purification, crystallization and primary structure of pyruvate:ferredoxin oxidoreductase from Halobacterium halobium. Eur J Biochem 205:391-7 (1992) PMID:1555599
